MNXR164174: albendazole monooxygenase (sufoxide-forming)

Reaction: fenbendazole S-oxide + an oxidized flavin + H2O = fenbendazole + a reduced flavin + O2
Not balanced or not checked.
Compounds:
- fenbendazole S-oxide (MNXM1100592; chebi:35812), C15H13N3O3S, charge 0, SMILES COC(=O)NC1=NC2=CC(S(=O)C3=CC=CC=C3)=CC=C2N1
- an oxidized flavin (MNXM729100; chebi:60531), C12H8N4O2*, charge -1, SMILES [*]N1C2=CC(C)=C(C)C=C2N=C2C(=O)[N-]C(=O)N=C21
- H2O (WATER; mnx:WATER), H2O, charge 0, SMILES [H]O[H]
- fenbendazole (MNXM1100803; chebi:77092), C15H13N3O2S, charge 0, SMILES COC(=O)NC1=NC2=C(C=CC(SC3=CC=CC=C3)=C2)N1
- a reduced flavin (MNXM728238; chebi:62787), C12H11N4O2*, charge 0, SMILES [*]N1C2=CC(C)=C(C)C=C2NC2=C1NC(=O)NC2=O
- O2 (MNXM735438; chebi:15379), O2, charge 0, SMILES O=O
EC numbers: 1.14.14.73 (albendazole monooxygenase (sufoxide-forming))

The same reaction in each source database:
- MetaCyc RXN-19054: fenbendazole + dioxygen + a reduced [NADPH-hemoprotein reductase] => fenbendazole S-oxide + H2O + an oxidized [NADPH-hemoprotein reductase]
